Expression-Based Network Biology Identifies Alteration in Key Regulatory Pathways of Type 2 Diabetes and Associated Risk/Complications
Expression-Based Network Biology Identifies Alteration in Key Regulatory Pathways of Type 2 Diabetes and Associated Risk/Complications. Urmi Sengupta, et al. PLoS One. 2009;4(12):e8100. PMC2785475, Figure 4

All the nodes and edges are colored as green and purple respectively. The key molecules which are significantly expressed through their interactions with other molecules in the network are highlighted as orange. The hub nodes which have been described here are in purple color. A. Interaction Overview (constructed and analyzed in Cytoscape): a skeletal structure of the main sub-network showing only the significant molecules in orange and pathological conditions caused by them in blue. B. Expanded view of the network imported from Cytoscape: Different pathways interaction from diabetic nephropathy datasets have been shown here. Deregulated inflammatory cytokines, AKT1 and eNOS involved in kidney dysfunction are shown in this sub-network. Yellow-coloured genes are very significant in this disease pathology.

Text mining of the figure suggests these Homo sapiens genes: AKT1, IRS1, EGFR, PTPN1, JAK3, ARAF, BAD, DVL2, BCR, FYN, FER, EDN1, SRC, ESR2, GRB2, IL4, IL3
